7 reactions in ModelSEED biochemistry, ordered through shared intermediates.

1. rxn15699 | ATP:lipoate adenylyltransferase | ATP + H+ + (R)-Lipoic acid <=> PPi + Lipoyl-AMP | EC 2.7.7.63
2. rxn23337 | lipoate-protein ligase | Lipoyl-AMP + Apo-GcvH <=> AMP + PROTEIN-LIPOYLLYSINE | EC 2.7.7.63
3. rxn23331 | lipoyltransferase | Lipoyl-Protein + PROTEIN-LIPOYLLYSINE <=> Gcv-H + Lipoyl-Protein-N6-lipoyllysine
4. rxn23330 | lipoamidase | H2O + Lipoyl-Protein-N6-lipoyllysine <=> (R)-Lipoic acid + Lipoyl-Protein | EC 3.5.1.-
5. rxn41928 | unnamed reaction | BCCP-monomers + PROTEIN-LIPOYLLYSINE <=> Gcv-H + Lipoyl-Protein-N6-lipoyllysine | EC 2.3.1.200
6. rxn41963 | unnamed reaction | Lipoyl-AMP + Gcv-H <=> AMP + 2 H+ + PROTEIN-LIPOYLLYSINE
7. rxn44280 | unnamed reaction | H2O + Lipoyl-Protein-N6-lipoyllysine <=> (R)-Lipoic acid + BCCP-monomers

These steps belong to the MetaCyc pathway lipoate salvage II.
Classes: Lipoate Biosynthesis; Cofactor, Prosthetic Group, Electron Carrier, and Vitamin Biosynthesis